N1b-N1c:*-C1b:C1b+C1b-C1b+C1b; N1b-N1c:*-C1b:C1b+C1b-C1b+C1b
KEGG reaction class RC03441 (atom-type changes at the reaction centre, the different atoms and the matched atoms)

Substrate-product pairs
  EDTA / Ethylenediamine-N,N'-diacetic acid

Reactions
  EDTA + 2 Reduced FMN + 2 Oxygen <=> Ethylenediamine-N,N'-diacetic acid + 2 Glyoxylate + 2 FMN + 2 H2O (R11456)
